Organism: Burkholderia mallei (strain NCTC 10229)

Regulator: HTH-type transcriptional regulator BetI, gene betI (BMA10229_0181), UniProt A2RWD7
  Function: Repressor involved in the biosynthesis of the osmoprotectant glycine betaine. It represses transcription of the choline transporter BetT and the genes of BetAB involved in the synthesis of glycine betaine (By similarity).

Sub-pathway: betaine from betaine aldehyde
Step 1 of 1: Betaine aldehyde dehydrogenase, gene betB (BMA10229_0180), UniProt A2RWD6, EC 1.2.1.8
  betaine aldehyde + NAD(+) + H2O => glycine betaine + NADH + 2 H(+) [RHEA:15305]
  Cofactors: K(+)
  Function: Involved in the biosynthesis of the osmoprotectant glycine betaine. Catalyzes the irreversible oxidation of betaine aldehyde to the corresponding acid.
  Evidence for the pathway: by sequence model

Pathway: betaine biosynthesis via choline pathway (amine and polyamine biosynthesis) in Burkholderia mallei (strain NCTC 10229).
